RTT105 (SGD:S000000906)
Organism: Saccharomyces cerevisiae S288C
Type: Gene Ontology causal activity model

Annotated activities:
- RTT105 acts in transposable element silencing [PMID 11779788]
Other statements:
- RTT105 (located in cytoplasm) [PMID 14562095]
- RTT105 (located in nucleus) [PMID 14562095]